Pathway: dimethylallyl diphosphate biosynthesis
Organism: Clostridium perfringens (strain ATCC 13124 / DSM 756 / JCM 1290 / NCIMB 6125 / NCTC 8237 / Type A)

Class: Isoprenoid biosynthesis

Sub-pathway: dimethylallyl diphosphate from (2E)-4-hydroxy-3-methylbutenyl diphosphate
Step 1 of 1: 4-hydroxy-3-methylbut-2-enyl diphosphate reductase, gene ispH (CPF_1341), UniProt Q0TRF3, EC 1.17.7.4
  isopentenyl diphosphate + 2 oxidized [2Fe-2S]-[ferredoxin] + H2O = (2E)-4-hydroxy-3-methylbut-2-enyl diphosphate + 2 reduced [2Fe-2S]-[ferredoxin] + 2 H(+) [RHEA:24488]
  dimethylallyl diphosphate + 2 oxidized [2Fe-2S]-[ferredoxin] + H2O = (2E)-4-hydroxy-3-methylbut-2-enyl diphosphate + 2 reduced [2Fe-2S]-[ferredoxin] + 2 H(+) [RHEA:24825]
  Cofactors: [4Fe-4S] cluster
  Evidence for the pathway: by sequence model
